DUMP biosynthesis in Shigella dysenteriae serotype 1 (strain Sd197)

Class: Pyrimidine metabolism

Sub-pathway: dUMP from dCTP (dUTP route)
Step 1 of 2: dCTP deaminase, gene dcd (SDY_2197), UniProt Q32EH3, EC 3.5.4.13
  dCTP + H2O + H(+) = dUTP + NH4(+) [RHEA:22680]
  Evidence for the pathway: by sequence model
Step 2 of 2: Deoxyuridine 5'-triphosphate nucleotidohydrolase, gene dut (SDY_4070), UniProt Q329L7, EC 3.6.1.23
  dUTP + H2O = dUMP + diphosphate + H(+) [RHEA:10248]
  Cofactors: Mg(2+)
  Function: This enzyme is involved in nucleotide metabolism: it produces dUMP, the immediate precursor of thymidine nucleotides and it decreases the intracellular concentration of dUTP so that uracil cannot be incorporated into DNA.
  Evidence for the pathway: by sequence model
